Organism: Homo sapiens
Source: UniProt family, family

Members (15):
1. AQP1, AQP10, AQP11, AQP12A, AQP12B, AQP2, AQP3, AQP4, AQP5, AQP6, AQP7, AQP7B, AQP8, AQP9, MIP

Category: MIP/aquaporin (TC 1.A.8)